Reaction: FADH2 + 2 H(+) + 4-tyrosol + O2 = FAD + hydroxytyrosol + H2O
Mass and charge balanced.
Compounds:
- FADH2 (MNXM1105762; chebi:58307), C27H33N9O15P2, charge -2, SMILES CC1=CC2=C(C=C1C)N(C[C@H](O)[C@H](O)[C@H](O)COP(=O)([O-])OP(=O)([O-])OC[C@H]1O[C@@H](N3C=NC4=C3N=CN=C4N)[C@H](O)[C@@H]1O)C1=C(N2)C(=O)NC(=O)N1
- H(+) (MNXM1; mnx:PROTON), H, charge 1, SMILES [H+]
- 4-tyrosol (MNXM4964; chebi:1879), C8H10O2, charge 0, SMILES OCCC1=CC=C(O)C=C1
- O2 (MNXM735438; chebi:15379), O2, charge 0, SMILES O=O
- FAD (MNXM1364149; chebi:57692), C27H33N9O15P2, charge 0, SMILES CC1=CC2=C(C=C1C)N(C[C@H](O)[C@H](O)[C@H](O)COP(=O)(O)OP(=O)(O)OC[C@H]1O[C@@H](N3C=NC4=C3N=CN=C4N)[C@H](O)[C@@H]1O)C1=NC(=O)NC(=O)C1=N2
- hydroxytyrosol (MNXM56953; chebi:68889), C8H10O3, charge 0, SMILES OCCC1=CC(O)=C(O)C=C1
- H2O (WATER; mnx:WATER), H2O, charge 0, SMILES [H]O[H]

The same reaction in each source database:
- MetaCyc: 4-tyrosol + dioxygen + FADH2 => 3-hydroxytyrosol + H2O + FAD + H+
- ModelSEED: O2 + FADH2 + Tyrosol = H2O + FAD + 3-hydroxytyrosol

Names: 4-hydroxyphenylacetate 3-monooxygenase
EC numbers: 1.14.14.9 (4-hydroxyphenylacetate 3-monooxygenase)
Source identifiers: MetaCyc RXN-14989, ModelSEED rxn44674
MetaNetX MNXR119055
